17 alpha-hydroperoxypregnenolone
Rodentia, Comparative Toxicogenomics Database, MeSH C001363

Interactions in context:
- 17 alpha-hydroperoxypregnenolone binds to and results in increased activity of NR1I2 protein (PMID 16054614)
